Automatic matches of the figure's words to Homo sapiens gene names (unchecked): IL16, IL1R1, CGAS, IFNAR1, NLRP3, AIM2, TBK1, IRF3, IL1R2, PTGS2, CH25H

Caption: Cross-regulation between interleukin-1 (IL-1) and type-1 interferon (IFN) inflammatory pathways as exemplified during Mtb infection. Mtb infection triggers both cytosolic nucleotidyltransferase GAMP synthase-STING-TBK1-interferon regulatory transcription factor 3-interferon-β (cGAS-STING-TBK1-IRF3-IFN-β) axis and AIM2/NLRP3-IL-1β pathway in myelophagocytic cells. These two pathways exert opposite biological outcomes for host defense against Mtb: IL-1 is recognized as beneficial with anti-bacterial effects while type I IFNs are considered largely detrimental with replication promoting properties. IL-1α and IL-1β limit type I IFN production through direct transcriptional downregulation and PTGS2-mediated PGE2 production, which in turn inhibits type I IFN. Type I IFNs attenuate IL-1α/β signaling through induction of IL-10, IL-1R2, IL-1RA and CH25H.
Paper: Clash of the Cytokine Titans: counter-regulation of interleukin-1 and type I interferon-mediated inflammatory responses. Katrin D Mayer-Barber, et al. Cell Mol Immunol. 2017 Jan;14(1):22-35. PMC5214938, Figure 1
Pathway figure: Cross-regulation between interleukin-1 (IL-1) and type-1 interferon (IFN) inflammatory pathways as exemplified during Mtb infection
